A glycan

## Properties
- Mass: 853.8
- Composition: (Gal)2 (Glc)1 (GlcNAc)1 (LFuc)1

The glycan described above: Lacto-N-fucopentaitol II
KEGG glycan G00623
Also called: Lacto-N-fucopentaose II; LNF-II; (Gal)2 (Glc)1 (GlcNAc)1 (LFuc)1

## References
- Chaturvedi P and Sharma CB. Purification, by high-performance liquid chromatography, and characterization, by high-field 1H-n.m.r. spectroscopy, of two fucose-containing pentasaccharides of goat's milk. Carbohydr Res 203:91-101 (1990) PMID:2171767
- Wang WT and Zopf D. Liquid ion-exchange chromatography under pressure of milk oligosaccharides using a pulsed amperometric detector. Carbohydr Res 189:1-11 (1989) PMID:2776132
- Viseux N et al. Structural analysis of permethylated oligosaccharides by electrospray tandem mass spectrometry. Anal Chem 69:3193-8 (1997) PMID:9271064
- Chaturvedi P et al. Fucosylated human milk oligosaccharides vary between individuals and over the course of lactation. Glycobiology 11:365-72 (2001) PMID:11425797
- Donald AS and Feeney J. Separation of human milk oligosaccharides by recycling chromatography. First isolation of lacto-N-neo-difucohexaose II and 3'-Galactosyllactose from this source. Carbohydr Res 178:79-91 (1988) PMID:3274083
- Kobata A. The third chains of living organisms--a trail of glycobiology that started from the third floor of building 4 in NIH. Arch Biochem Biophys 426:107-21 (2004) PMID:15158661
- Katayama T et al. Molecular cloning and characterization of Bifidobacterium bifidum 1,2-alpha-L-fucosidase (AfcA), a novel inverting glycosidase (glycoside hydrolase family 95). J Bacteriol 186:4885-93 (2004) PMID:15262925
